A lipid-related gene of Danio rerio (LIPID MAPS Proteome Database).

Catalytic Activity: ATP + H(2)O = ADP + phosphate.
Function: Necessary for the fragmentation of Golgi stacks during mitosis and for their reassembly after mitosis. Involved in the formation of the nuclear envelope, and of the transitional endoplasmic reticulum (tER). The transfer of membranes from the endoplasmic reticulum to the Golgi apparatus occurs via 50-70 nm transition vesicles which derive from part-rough, part-smooth transitional elements of the endoplasmic reticulum (tER). Vesicle budding from the tER is an ATP-dependent process (By similarity). Enhances cell cycle progression and inhibits apoptosis at low temperatures. Also involved in DNA damage response: recruited to double-strand breaks (DSBs) sites and promotes the recruitment of tp53bp1 at DNA damage sites. {ECO:0000250 UniProtKB:P46462, ECO:0000250 UniProtKB:P55072, ECO:0000269 PubMed:12914916}.
Induction: By cold.
Similarity: Belongs to the AAA ATPase family.
Subcellular Location: Cytoplasm, cytosol . Nucleus . Note=Following DNA double-strand breaks, recruited to the sites of damage.
Subunit: Homohexamer.
GO function: ATP binding (IEA); hydrolase activity (IEA); lipid binding (IEA)
GO process: cell cycle (IEA); cellular response to DNA damage stimulus (ISS); double-strand break repair (ISS); ER-associated ubiquitin-dependent protein catabolic process (ISS); protein N-linked glycosylation via asparagine (ISS); protein ubiquitination (ISS); regulation of protein ubiquitination involved in ubiquitin-dependent protein catabolic process (IMP); translesion synthesis (ISS); transport (IEA)
GO component: cytoplasm (IEA); nucleus (IEA); site of double-strand break (ISS)
Domains: AAA+ ATPase domain; AAA_ATPase_CDC48; ATPase, AAA-type, conserved site; ATPase, AAA-type, core; Aspartate decarboxylase-like domain; CDC48 domain 2-like; CDC4_N-term_subdom; Cdc48_dom2; P-loop containing nucleoside triphosphate hydrolase; Vps4_C

Together, these records describe vcp, valosin containing protein (Danio rerio).